Caption: Cardioprotection is typically initiated by activation of G-protein coupled receptors, which result in activation of the PI3K signaling pathway. This leads to phosphorylation and activation of AKT and eNOS and activation of PKC and ERK (not shown). Activation of the PI3K pathway also leads to phosphorylation and inactivation of GSK. Inhibition of GSK has been reported to result in a reduction in ATP entry into the mitochondria thus reducing consumption of glycolytically generated ATP, which is consumed by reverse mode of the F1-F0ATPase. Inhibition of GSK has also been reported to inhibit the MPTP, the precise mechanism is unclear, but inhibition of GSK has been reported to inhibit phosphorylation of cyclophilin and to correlate with inhibition of MPTP opening. In the figure p-GSK indicates inactive GSK, which inhibits ATP entry via VDAC and cyclophilin activation of MPTP at least in part by a decrease in phosphorylation. PKC has also been reported to phopshorylated and inhibit BAD, and to phosphorylate and activate mitochondrial aldehyde dehydrogenase (not shown). Activation of NOS leads to generation of nitric oxide that in turn activates guanlyly cyclase that has been reported to activate the mitochondrial K ATP channel (not shown). Nitric oxide also leads to protein S-nitroyslation (SNO) and SNO of PTEN results in its inhibition leading to enhanced signaling via PI3K. SNO of the L-type Ca channel reduces calcium entry resulting in less calcium to enter the mitochondria and thus less calcium activation of the MPTP. SNO inhibits the F1-F0ATPase further reducing consumption of glycolytic ATP. The reduction in ATP consumption reduces lactate generation and thereby reduces calcium entry via Na-Caexchange coupled to Na-H exchange. The inhibition of the F1F0ATPase also result in a more rapid and complete decline in the mitochondrial membrane potential and since the mitochondrial membrane potential is the driving force for calcium entry into the mitochondrial, this will also reduce mitochondrial calcium. SNO of complex I has been shown to reduce generation of ROS. Thus the cardioprotective signaling pathways lead to reduction in calcium and ROS the triggers for MPTP.
Paper: What makes the mitochondria a killer? Can we condition them to be less destructive?. Elizabeth Murphy, et al. Biochim Biophys Acta. ;1813(7):1302-1308. PMC3398608, Figure 1
Pathway figure: Cardioprotection is typically initiated by activation of G-protein coupled receptors, which result in activation of the PI3K signaling pathway
